TFIIH (TFIIH [nucleoplasm])
Signalling relations curated in SPIKE. Organism: Homo sapiens.
Generated from Reactome TFIIH__nucleoplasm_1

- Complex with members: ERCC3, GTF2H2, GTF2H3, GTF2H4, GTF2H1, ERCC2, CAK
- Member of: TFIIH-XPC-HR23B (complex); RNA Polymerase I promoter escape complex (complex)
- Downstream: TFIIH activates (+) E2F1. Phosphorylation at the Ser-403 in S phase by the TFIIH kinase targets E2F1 for its rapid ubiquitination and degradation through the ubiquitin-proteasome pathway.PMID: 15123636Phosphorylation at Ser-403 and Thr-433 by the basal TF TFHII triggers E2F1 degradation.PMID: 16213134 Generated from Curie catalysis re317_c_s631 and reaction (re317) [Calzone 2008, PMID 18319725] [Tsantoulis 2005, PMID 16213134] [Ianari 2004, PMID 15123636]
- Downstream: TFIIH activates (+) HIV-1 open pre-initiation complex by phosphorylation. Phosphorylation of serine  5 residue at the CTD of pol II largest subunit is an important step signaling the end of initiation and escape into processive elongation processes. Cdk7 protein subunit of TFIIH phosphorylates RNA Pol II CTD serine 5 residues on its heptad repeats.Generated from reactome catalysis kinase_activity_of_TFIIH__nucleoplasm_ and reaction Phosphorylation (Ser5) of RNA pol II CTD
- Interacts with: ERCC8 (IP) [PMID 7664335]